Caption: The mevalonate pathway. Enzymes, the encoding genes of which were negatively correlated with EGFR or MET expression are underlined. Broken arrows indicate that more than one reaction is involved. P and PP indicate phosphate and pyrophosphate, respectively.
Paper: Lipid metabolic pathways as lung cancer therapeutic targets: A computational study. KOJIRO YANO. Int J Mol Med. 2012 Apr;29(4):519-529. PMC3573709, F1
Pathway figure: The mevalonate pathway
